slit3 (ZFIN:ZDB-GENE-010306-4)
GO-CAM causal activity model. Organism: Danio rerio.

Annotated activities:
- slit3 acts causally upstream of or within central nervous system projection neuron axonogenesis [mutant phenotype: PMID 22956848]
- slit3 acts causally upstream of or within negative regulation of axon extension [genetic interaction: PMID 16033800]